Menaquinone biosynthesis in Kineococcus radiotolerans (strain ATCC BAA-149 / DSM 14245 / SRS30216)

Class: Quinol/quinone metabolism

Member: 2-succinyl-5-enolpyruvyl-6-hydroxy-3-cyclohexene-1-carboxylate synthase, gene menD (Krad_0646), UniProt A6W5P6, EC 2.2.1.9
  isochorismate + 2-oxoglutarate + H(+) = 5-enolpyruvoyl-6-hydroxy-2-succinyl-cyclohex-3-ene-1-carboxylate + CO2 [RHEA:25593]
  Cofactors: Mg(2+), Mn(2+), thiamine diphosphate
  Evidence for the pathway: by sequence model
